Regulon: msmR regulon
Organism: Bacillus subtilis subsp. subtilis str. 168
Source: Abasy Atlas
Regulator gene: BSU30260, transcriptional regulator (LacI family)

Repressed targets (5):
- amyD (BSU30280), ABC transporter permease: weak evidence
- msmE (BSU30270), sugar ABC transporter substrate-binding protein: weak evidence
- melA (BSU30300), alpha-galactosidase: weak evidence
- msmR (BSU30260), LacI family transcriptional regulator: weak evidence
- amyC (BSU30290), ABC transporter permease: weak evidence
